Organism: Shigella flexneri

Sub-pathway: dUMP from dCTP (dUTP route)
Step 1 of 2: dCTP deaminase, gene dcd (SF2129), UniProt Q83QZ5, EC 3.5.4.13
  dCTP + H2O + H(+) = dUTP + NH4(+) [RHEA:22680]
  Evidence for the pathway: by sequence model
Step 2 of 2: Deoxyuridine 5'-triphosphate nucleotidohydrolase, gene dut (SF3679), UniProt Q83PN3, EC 3.6.1.23
  dUTP + H2O = dUMP + diphosphate + H(+) [RHEA:10248]
  Cofactors: Mg(2+)
  Function: This enzyme is involved in nucleotide metabolism: it produces dUMP, the immediate precursor of thymidine nucleotides and it decreases the intracellular concentration of dUTP so that uracil cannot be incorporated into DNA.
  Evidence for the pathway: by sequence model

Pathway: dUMP biosynthesis (pyrimidine metabolism) in Shigella flexneri.
